CDK4: pathway-derived functional interactions
Reactome functional interaction network. Organism: Homo sapiens.

CDK4 acts on [activation, catalysis] RBL1.
CDK4 acts on [activation, same complex, same reaction, shared input] CCNE1, FADD.
CDK4 acts on [activation, same complex, same reaction] CASP10, CASP2, CCNA1.
CDK4 acts on [activation, same complex, shared input] BRCA1, BRCA2, GNGT1, PRKAG1, PRKAR2A, PRKAR2B, RPA1.
CDK4 acts on [activation, same complex] TREX2.
CDK4 acts on [activation, same reaction] MAP2K1, MAP2K6, RHOA.
CDK4 acts on [activation] BCL2, BCL2L1, CD95, CHUK, CREM, CSK, FAF1, FASLG, FOXM1, GNAS, JUN, MAP4K4, MDM2, MLXIPL, NBN, NOS1, PAFAH1B1, PPP1R1B, RBBP8, SMAD3, SMAD4, SMPD1, SUV39H1.
CDK4 acts on [catalysis] CBFB, E2F4, E2F5, RBL2, RUNX2.
CDK4 acts on and is acted on by [activation, same complex, same reaction, shared input] CDKN2A.
CDK4 acts on and is acted on by [activation, same reaction] RASGRF1.
CDK4 acts on and is acted on by [activation] CASP3, HUS1, MAP2K4, MAP2K7, MAP3K1, MYT1, RAD1, RAD17, RAD9A.
CDK4 acts on and is inhibited (-) by [activation, inhibition] NKD1, NKD2, PRKG1, PRKG2.
CDK4 inhibits (-) [inhibition, same complex, same reaction, shared input] CCND1.
CDK4 inhibits (-) [inhibition, same complex, shared input] CDKN1A, CDKN1B.
CDK4 inhibits (-) [inhibition] MLC1.
CDK4 inhibits (-) and is acted on by [activation, inhibition] CAPN1, ITGB1, PGR.
CDK4 is acted on by [activation, inhibition, same reaction] PTPN11.
CDK4 is acted on by [activation, inhibition] JAK2.
CDK4 is acted on by [activation, same complex, same reaction, shared input] CDKN2C, CDKN2D.
CDK4 is acted on by [activation, same complex, same reaction] ATR.
CDK4 is acted on by [activation, same complex] PRMT5, TRAF6, WDR77.
CDK4 is acted on by [activation, shared input] MAP2K2, PDK2.
CDK4 is acted on by [activation] CD247, CDC25A, CDC42, CRKL, GADD45A, GRB2, GZMA, MAP3K7, MND1, PIK3CA, PIK3R1, PIN1, PSMC3IP, RAC1, RAD51C, ROCK1, ROCK2, SHC1, SMARCA2, SMARCA4, SMARCB1, SMARCC1, SMARCC2, TEX15, XPO1, YWHAH.
CDK4 is acted on by [catalysis, same complex, same reaction] MNAT1.
CDK4 is acted on by [catalysis] CCNH, CDK7, GSK3B.
CDK4 is acted on by [expression control] ATF3, FOS, MYC, NFE2.
CDK4 is functionally linked, without direction, to [activation, catalysis, inhibition] RB1, TFDP1.
CDK4 is functionally linked, without direction, to [activation, inhibition, same reaction] MAPK3.
CDK4 is functionally linked, without direction, to [activation, inhibition] E2F1, E2F2, E2F3, HDAC1.
CDK4 is functionally linked, without direction, to [catalysis, inhibition] TFDP2.
CDK4 is functionally linked, without direction, to [predicted, same complex, shared input] CDC6, PCNA, PPP1CA.
CDK4 is functionally linked, without direction, to [predicted, same reaction] MAPK1.
CDK4 is functionally linked, without direction, to [predicted, shared input] RAF1.
CDK4 is functionally linked, without direction, to [same complex, same reaction, shared input] BIRC3, CDKN2B, CRADD, LTA, TANK, TNFRSF1A, TNFSF12, TRADD, TRAF1, TRAF2.
CDK4 is functionally linked, without direction, to [same complex, same reaction] ADRB2, CCL11, CCND2, CCND3, EDN1, NCOA3, PLEKHG5, TNFRSF1B, TRAF3.
CDK4 is functionally linked, without direction, to [same complex, shared input] AKAP13, AKAP8, ATM, BLM, CCL4, CDK5R1, CDT1, CEBPA, COPRS, DMC1, F2, FLJ00404, H2AX, H3-3A, H3-4, H4C1, MADD, MSH4, MSH5, ORC3, ORC4L, ORC5L, PKN1, PTK6, RAD51, RPA2, RPA3, SFN, TGFB1, TGFB2, TOP3A.
CDK4 is functionally linked, without direction, to [same complex] CF, CFLAR, HEL-S-105, NHERF1, PRKAR1A, TAF1.
CDK4 is functionally linked, without direction, to [same reaction, shared input] CDK2, CDK6.
CDK4 is functionally linked, without direction, to [same reaction] CAST, CCNC, CCNE2, CD2, CDK19, CDK8, CREBBP, EP300, FAM120B, HELZ2, MED1, MED10, MED11, MED12, MED13, MED13L, MED14, MED15, MED16, MED17, MED18, MED19, MED20, MED21, MED22, MED23, MED24, MED25, MED26, MED27, MED28, MED29, MED30, MED31, MED4, MED6, MED7, MED8, MED9, NCOA1, NCOA2, PPARG, PPARGC1A, RXRA, THRAP3, WNT1.
CDK4 is functionally linked, without direction, to [shared input] MLH1, MLH3, SHH.
CDK4 is inhibited by (-) [inhibition, same complex, shared input] PRKCE.
CDK4 is inhibited by (-) [inhibition] PRKCQ.